Ortholog: disintegrin and metalloproteinase domain-containing protein 2
KEGG ortholog K06833
Symbol: ADAM2
EC: 3.4.24.-

[Functional classification]
  KEGG Orthology (KO) > Brite Hierarchies > Protein families: metabolism > Peptidases and inhibitors
  Peptidases and inhibitors > Metallo peptidases > Family M12: astacin/adamalysin family

[Genes in model organisms]
  Homo sapiens (human): ADAM2
  Mus musculus (house mouse): Adam2
  Rattus norvegicus (rat): Adam2

[References]
  Vidaeus CM et al. Human fertilin beta: identification, characterization, and chromosomal mapping of an ADAM gene family member. PMID:9041139
  Klein T and Bischoff R. Active metalloproteases of the A Disintegrin and Metalloprotease (ADAM) family: biological function and structure. J Proteome Res 10:17-33 (2011) doi:10.1021/pr100556z
